dermatan sulfate degradation I (bacterial)

Organisms with evidence: Proteus vulgaris, Pedobacter heparinus, Streptococcus agalactiae, Bacillus sp. GL1
Source: MetaCyc
The source copy stores no step order; order and directions below are inferred from shared metabolites.

Reactions in order:
1. dermatan sulfate => dermatan sulfate + 4-deoxy-β-D-gluc-4-enuronosyl-(1,3)-N-acetyl-D-galactosamine 4-sulfate (EC 4.2.2.21; RXN-11577)
   enzyme: dermatan sulfate exolyase [Proteus vulgaris], encoded by ChABCII (C7S340)
2. dermatan sulfate => 4-deoxy-β-D-gluc-4-enuronosyl-(1,3)-N-acetyl-D-galactosamine 4-sulfate (EC 4.2.2.20, 4.2.2.19; 4.2.2.19-RXN)
   enzyme: dermatan sulfate endolyase [Proteus vulgaris], encoded by ChABCI (P59807)
   enzyme: chondroitin B lyase [Pedobacter heparinus], encoded by cslB (Phep_0789)
3. 4-deoxy-β-D-gluc-4-enuronosyl-(1,3)-N-acetyl-D-galactosamine 4-sulfate + H2O => H+ + 4-deoxy-β-D-gluc-4-enuronosyl-(1,3)-N-acetyl-D-galactosamine + sulfate (EC 3.1.6.9; CHONDRO-4-SULFATASE-RXN)
   enzyme: chondro-4-sulfatase, gene not recorded
   follows step 1
4. 4-deoxy-β-D-gluc-4-enuronosyl-(1,3)-N-acetyl-D-galactosamine + H2O => 4-deoxy-L-threo-hex-4-enopyranuronate + N-acetyl-D-galactosamine (EC 3.2.1.179; RXN-12178)
   enzyme: unsaturated chondroitin disaccharide hydrolase [Streptococcus agalactiae], encoded by ugl (gbs1889)
   enzyme: 3-(4-deoxy-β-D-gluc-4-enuronosyl)-N-acetyl-D-glucosamine hydrolase [Bacillus sp. GL1], encoded by ugl (Q9RC92)

Genes (4): ChABCII, ChABCI, cslB, ugl

Identifier: PWY-7646
Pathway class: Glycosaminoglycan Degradation
Expected taxonomic range: Bacteria
